MNXR197932: reaction in the MetaNetX namespace

Reaction: NADH + 2 H(+) + 5-(2'-carboxyethyl)-4,6-dihydroxypicolinate = 5-(2'-formylethyl)-4,6-dihydroxypicolinic acid + NAD(+) + H2O
Mass and charge balanced.
EC numbers: 1.2.1.-

The same reaction in each source database:
- KEGG R04916: 5-(2'-Formylethyl)-4,6-dihydroxypicolinate + NAD+ + H2O <=> 5-(2'-Carboxyethyl)-4,6-dihydroxypicolinate + NADH + H+
